Organism: Homo sapiens
Source: UniProt tissue, tissue

Members (2):
1. CEACAM1, CEACAM7

Category: Columnar epithelial cells of the colon